# Favipiravir (JAN/USAN/INN)
KEGG drug D09537
Also called: Avigan (TN)

Properties:
- Formula: C5H4FN3O2
- Exact mass: 157.0288
- Mol weight: 157.10

Efficacy:
- Antiviral, RNA polymerase inhibitor

Targets:
- Influenza A virus RNA-directed RNA polymerase

Pathways of the targets:
- Viral genome structure (ko03230)
- Viral replication (ko03240)
- Influenza A (ko05164)

Metabolism:
- Enzyme: AOX1; XDH

Interactions:
- CYP inhibition: CYP2C8
- Enzyme inhibition: AOX1

Class:
- Antiviral
- DG03029  Anti-influenza virus agent
- Metabolizing enzyme substrate
- DG02953  AOX1 substrate
- DG02975  XDH substrate
- Metabolizing enzyme inhibitor
- DG01641  CYP2C8 inhibitor
- DG02952  AOX1 inhibitor

Classification:
- Anatomical Therapeutic Chemical (ATC) classification > J ANTIINFECTIVES FOR SYSTEMIC USE > J05 ANTIVIRALS FOR SYSTEMIC USE > J05A DIRECT ACTING ANTIVIRALS > J05AX Other antivirals > J05AX27 Favipiravir
- Therapeutic category of drugs in Japan > 6  Agents against pathologic organisms and parasites > 62  Chemotherapeutics > 625  Antivirals > 6250  Antivirals
- Drug groups > Antiviral > DG03029  Anti-influenza virus agent
- Drug groups > Metabolizing enzyme substrate > DG02953  AOX1 substrate
- Drug groups > Metabolizing enzyme substrate > DG02975  XDH substrate
- Drug groups > Metabolizing enzyme inhibitor > DG01641  CYP2C8 inhibitor
- Drug groups > Metabolizing enzyme inhibitor > DG02952  AOX1 inhibitor
- Drug classes > Antiviral > DG03029  Anti-influenza virus agent
- Antimicrobials > Antivirals > Genome replication inhibitor > Other inhibitor
- Antimicrobials abbreviations > Antivirals > Genome replication inhibitor > Other inhibitor
- New drug approvals in Japan [br08318.html] > Drugs with new active ingredients
- New drug approvals in the USA, Europe and Japan [br08328.html] > Approval dates by FDA, EMA and PMDA
- Drug metabolizing enzymes and transporters [br08309.html] > Drug metabolizing enzymes

Comment:
- Treatment of viral infection (broad-spectrum of anti-RNA virus activities)
- Therapeutic category: 6250
- ATC code: J05AX27
- Product: D09537<JP>

Cross-references:
- CAS: 259793-96-9
- PubChem: 96026217
- LigandBox: D09537
